DIRAS1: innate immunity interactions
Curated in InnateDB. Organism: Homo sapiens.

APP physically associates with DIRAS1 (physical association). protein array, PMID 21832049